Lnx2 (MGI:MGI:2155959)
GO-CAM causal activity model. Organism: Mus musculus.

Annotated activities:
- Lnx2 has PDZ domain binding [direct assay: PMID 11922143]
- Lnx2 has identical protein binding; input Lnx2 [physical interaction: PMID 11922143]
- Lnx2 acts causally upstream of or within neuron differentiation (occurs in neural progenitor cell) [direct assay: PMID 25279559]
- Lnx2 acts causally upstream of or within neural precursor cell proliferation [RNAi: PMID 25279559]
- Lnx2 has protein binding; input Numb [physical interaction: PMID 11922143]
- Lnx2 has protein binding; input Lnx2 [physical interaction: PMID 11922143]
- Lnx2 has protein binding; input Lnx1 [physical interaction: PMID 11922143]
- Lnx2 has protein binding; input Cntnap4 [physical interaction: PMID 25279559]
- Lnx2 has protein binding; input Cxadr [physical interaction: PMID 16410001]
Other statements:
- Lnx2 (located in plasma membrane) [direct assay: PMID 25279559]